MNXR172381: reaction in the MetaNetX namespace

Reaction: 1-acetyl-4-(4-{[2-(2,4-dichlorophenyl)-2-(1H-imidazol-1-ylmethyl)-1,3-dioxolan-4-yl]methoxy}phenyl)piperazine (MNXM18828) [side 1] = 1-acetyl-4-(4-{[2-(2,4-dichlorophenyl)-2-(1H-imidazol-1-ylmethyl)-1,3-dioxolan-4-yl]methoxy}phenyl)piperazine (MNXM18828) [side 2]
Mass and charge balanced. Transport between compartments.
Compounds:
- 1-acetyl-4-(4-{[2-(2,4-dichlorophenyl)-2-(1H-imidazol-1-ylmethyl)-1,3-dioxolan-4-yl]methoxy}phenyl)piperazine (MNXM18828; chebi:48339), C26H28Cl2N4O4, charge 0, SMILES CC(=O)N1CCN(C2=CC=C(OCC3COC(CN4C=CN=C4)(C4=C(Cl)C=C(Cl)C=C4)O3)C=C2)CC1

The same reaction in each source database:
- SABIO-RK 14526: Ketoconazole [inside] <=> Ketoconazole [outside]
